Reaction: NADH + beta-D-fructose 6-phosphate + H2O = NAD(+) + D-mannitol 1-phosphate
Not balanced or not checked.

The same reaction in each source database:
- ModelSEED: NAD + D-mannitol, 1-(dihydrogenphosphate) = H2O + NADH + D-fructose-6-phosphate

Names: Mannitol-1-phosphate 5-dehydrogenase; U45

Source identifiers: ModelSEED rxn13142
MetaNetX MNXR145489
